protein N-acetylglucosaminyltransferase
Rhea reaction RHEA:16533

Enzyme classification: EC 2.4.1.94, protein N-acetylglucosaminyltransferase
Equation: L-asparaginyl-[protein] + UDP-N-acetyl-alpha-D-glucosamine = N(4)-(N-acetyl-beta-D-glucosaminyl)-L-asparaginyl-[protein] + UDP + H(+)
Left side:
- L-asparaginyl-[protein]: GENERIC:12804; reactive part L-asparagine residue (CHEBI:50347)
- UDP-N-acetyl-alpha-D-glucosamine [UDP-N-acetyl-α-D-glucosamine(2−)]: CHEBI:57705; formula C17H25N3O17P2, charge -2; SMILES CC(=O)N[C@H]1[C@@H](OP(=O)([O-])OP(=O)([O-])OC[C@H]2O[C@@H](n3ccc(=O)[nH]c3=O)[C@H](O)[C@@H]2O)O[C@H](CO)[C@@H](O)[C@@H]1O
Right side:
- N(4)-(N-acetyl-beta-D-glucosaminyl)-L-asparaginyl-[protein]: GENERIC:12603; reactive part N(4)-(N-acetyl-beta-D-glucosyl)-L-asparagine residue (CHEBI:132248)
- UDP [UDP(3−)]: CHEBI:58223; formula C9H11N2O12P2, charge -3; SMILES O=c1ccn([C@@H]2O[C@H](COP(=O)([O-])OP(=O)([O-])[O-])[C@@H](O)[C@H]2O)c(=O)[nH]1
- H(+) [hydron]: CHEBI:15378; formula H, charge 1; SMILES [H+]
Reaction SMILES (left to right): *N[C@@H](CC(N)=O)C(*)=O.CC(=O)N[C@H]1[C@@H](OP(=O)([O-])OP(=O)([O-])OC[C@H]2O[C@@H](N3C=CC(=O)NC3=O)[C@H](O)[C@@H]2O)O[C@H](CO)[C@@H](O)[C@@H]1O>>*N[C@@H](CC(=O)N[C@@H]1O[C@H](CO)[C@@H](O)[C@H](O)[C@H]1NC(C)=O)C(*)=O.O=C1C=CN([C@@H]2O[C@H](COP(=O)([O-])OP(=O)([O-])[O-])[C@@H](O)[C@H]2O)C(=O)N1.[H+]
Status: approved, chemically balanced.
Gene Ontology function: GO:0016262 protein N-acetylglucosaminyltransferase activity
Cross-references: MetaCyc 2.4.1.94-RXN; KEGG R00417

Literature: PMID:1156375, PMID:795426, PMID:986874
